MNXR131090: histidine decarboxylase

Reaction: CO2 + 2-(1H-Imidazol-4-yl)-1-methyl-ethylamine = alpha-methylhistidine
Not balanced or not checked.
Compounds:
- CO2 (MNXM13; chebi:16526), CO2, charge 0, SMILES O=C=O
- 2-(1H-Imidazol-4-yl)-1-methyl-ethylamine (MNXM165652; sabiorkM:27381)
- alpha-methylhistidine (MNXM726085; chebi:70960), C7H11N3O2, charge 0, SMILES CC(N)(CC1=CN=CN1)C(=O)O
EC numbers: 4.1.1.22 (histidine decarboxylase)

The same reaction in each source database:
- SABIO-RK 12115: alpha-Methylhistidine = CO2 + 2-(1H-Imidazol-4-yl)-1-methyl-ethylamine
